MNXR159270: 2-lysophosphatidylcholine O-acyl transferase (16:1(9Z)/18:0)

Reaction: 1-16:1(9Z)-2-lysophosphatidylcholine (MNXM1091650) + octadecanoyl-CoA (MNXM1104352) = Phosphatidylcholine(16:1(9Z)/18:0) (MNXM1093735) + CoA (MNXM727276)
Not balanced or not checked.

The same reaction in each source database:
- BiGG LPCAT_HDE_STC_sn2_c (2-lysophosphatidylcholine O-acyl transferase (16:1(9Z)/18:0)): Coenzyme A + Phosphatidylcholine(16:1(9Z)/18:0) = Octadecanoyl-coa + 1-16:1(9Z)-2-lysophosphatidylcholine
